Text mining of the figure suggests these Homo sapiens genes: IL5, IL5RA, JAK2, LYN, MBP

Caption: Systemic or local (paracrine or autocrine) IL-5 effects and indirectly through a putative up-regulation effect on IL-5RA signal pathway facilitation its intracellular signaling in F/P(+) cells. Lyn kinase was activated by F/P, and then associated with and phosphorylated IL-5RA, ease and amplify IL-5RA signal pathway.
Paper: Lyn mediates FIP1L1-PDGFRA signal pathway facilitating IL-5RA intracellular signal through FIP1L1-PDGFRA/JAK2/Lyn/Akt network complex in CEL. Bin Li, et al. Oncotarget. 2017 Sep 12;8(39):64984-64998. PMC5630306, F7
Pathway figure: Lyn mediates FIP1L1-PDGFRA signal pathway facilitating IL-5RA intracellular signal through FIP1L1-PDGFRA/JAK2/Lyn/Akt network complex in CEL
